EC 3.4.21.115: infectious pancreatic necrosis birnavirus Vp4 peptidase

Other names: infectious pancreatic necrosis virus protease; IPNV Vp4 peptidase; IPNV Vp4 protease; NS-associated protease; NS protease; Vp4 protease
Class: Hydrolases (EC 3.-.-.-) > Acting on peptide bonds (peptidases) (EC 3.4.-.-) > Serine endopeptidases (EC 3.4.21.-)
Reaction catalysed:
- Cleaves the (Ser/Thr)-Xaa-Ala-|-(Ser/Ala)-Gly motif in the polyprotein NH2-pVP2-VP4-VP3-COOH of infectious pancreatic necrosis virus at the pVP2-VP4 and VP4-VP3 junctions
Comments:
- Infectious pancreatic necrosis virus (IPNV) is a birnavirus that causes an acute, contagious disease in young salmonid fish.
- As with most viruses that infect eukaryotic cells, the proteolytic processing of viral precursor proteins is a crucial step in the life cycle of this virus.
- pVP2 is converted into VP2 by cleavage near the carboxy end of pVP2; this cleavage is most likely due to host-cell proteases rather than VP4.
- Differs from most serine peptidases in not having the catalytic triad Ser-His-Asp.
- Belongs to peptidase family S50.
